Lsm3 (MGI:MGI:1914928)
Organism: Mus musculus
Type: Gene Ontology causal activity model

Annotated activities:
- Lsm3 has U6 snRNA 3'-end binding [sequence orthology: GO_REF:0000008]
- Lsm3 acts causally upstream of or within mRNA splicing, via spliceosome [sequence orthology: GO_REF:0000008]
Other statements:
- Lsm3 (part of U4/U6 x U5 tri-snRNP complex) [sequence orthology: GO_REF:0000008]